norclozapine
Rattus norvegicus, Comparative Toxicogenomics Database, MeSH C058272

Norclozapine results in decreased expression of protein:
- Htr2a (PMID 14751426)
